Organism: Mycobacterium tuberculosis H37Rv
Source: RegPrecise 3
Regulator type: RNA regulatory element
Size: 1 genes in 1 operons
Method: comparative genomics reconstruction; positions are relative to the first gene's start codon

Regulated operons:
Operon COG2119
  Element: ACGTTAGCGAAGGGG... at -153 (score 68.4)
  COG2119 (Rv3848): Possible transmambrane protein

Regulon: yybP-ykoY regulon
Regulator family: RF00080
Regulog: yybP-ykoY - Mycobacteriaceae
